An enzyme

Reaction
* S-adenosyl-L-methionine + 10-hydroxydihydrosanguinarine = S-adenosyl-L-homocysteine + dihydrochelirubine

Reactions in KEGG
* S-Adenosyl-L-methionine + 10-Hydroxydihydrosanguinarine <=> S-Adenosyl-L-homocysteine + Dihydrochelirubine + H+ (R04707)

Substrates
* S-adenosyl-L-methionine; 10-hydroxydihydrosanguinarine

Products
* S-adenosyl-L-homocysteine; dihydrochelirubine

Pathways
* Isoquinoline alkaloid biosynthesis (map00950)
* Metabolic pathways (map01100)
* Biosynthesis of secondary metabolites (map01110)

The enzyme described above: 10-hydroxydihydrosanguinarine 10-O-methyltransferase
EC 2.1.1.119
Class: Transferases > Transferring one-carbon groups > Methyltransferases
Systematic name: S-adenosyl-L-methionine:10-hydroxydihydrosanguinarine 10-O-methyltransferase

Comment
* This reaction is part of the pathway for synthesis of benzophenanthridine alkaloids in plants.

History
* EC 2.1.1.119 created 1999

References
* De-Eknamkul W et al. Enzymic 10-hydroxylation and 10-O-methylation of dihydrosanguinarine in dihydrochelirubine formation by Eschscholtzia. Phytochemistry 31:2713-2717 (1992)
